Reaction pattern (SMIRKS) and its reactant and product patterns
[#6,#7,#8,#16:4][P:2]([#9,#16,#17,#35,#53:1])([#6,#8:5])=[#8,#16:6]
[#8]([H])[P:2]([#6,#7,#8,#16:5])([#6,#8:4])=[#8,#16:6].[#9,#16,#17,#35,#53:1]

Rule Phosphorofluoridate derivative + Cyanophosphate derivative + Phosphonofluoridate derivative + Thiophosphate derivative > Phosphate derivative + Phosphate derivative + cyanide + Phosphonate derivative + Phosphate derivative + Thiol: [#6,#7,#8,#16:4][P:2]([#9,#16,#17,#35,#53:1])([#6,#8:5])=[#8,#16:6]>>[#8]([H])[P:2]([#6,#7,#8,#16:5])([#6,#8:4])=[#8,#16:6].[#9,#16,#17,#35,#53:1]